FAM178B (Homo sapiens): relations recorded in Comparative Toxicogenomics Database

FAM178B is affected by 2-palmitoylglycerol [PMID 37199045]; Aflatoxin B2 alpha [PMID 30157460]; Arsenic [PMID 25304211]; FR900359 [PMID 37730182]; Resveratrol [PMID 23557933]; benzo[a]pyrene [PMID 27901495, 30157460]; benzo[e]pyrene [PMID 30157460]; bisphenol A [PMID 31601247]; folic acid [PMID 21867686]; fulvestrant [PMID 31601247]; methapyrilene [PMID 30157460]; testosterone [PMID 33359661]; valproic acid [PMID 29154799].